Pathway figure: Molecular targeted therapies for cutaneous squamous cell carcinoma: recent developments and clinical implications
Paper: Molecular targeted therapies for cutaneous squamous cell carcinoma: recent developments and clinical implications. Harpreet Singh, et al. EXCLI J. 2024;23:300-334. PMC11036065, F2
Possible Homo sapiens genes, matched automatically to the figure's text: LRP5, CAT, RHEB, TEF

Caption: Various signaling pathways involved in the pathogenesis and therapeutic strategies of cSCC. (A) RAS signaling pathway, there are two key pathways involved: the MAP kinase pathway and the PI3K pathway. These regulate the cell cycle, death of cells, cell metabolism, and the production of proteins. Green arrows represent activation, whereas red lines represent inhibition. (B) The route of Wnt signaling. Catenin, a critical component of the Wnt pathway, has two roles. It functions as a transcriptional activator in the nucleus, regulating development of cell, as well as a component of cell adhesion junctions. (C) The Hedgehog route. The reaction of hedgehog ligands with the receptors in the membrane. (D) Notch Pathway. Cell-to-cell contact is required for Notch signaling. Notch ligands on a neighboring cell bind to Notch, leading it to undergo degradation by two proteases. This results in the release of the Notch cytoplasmic domain, which then migrates to the nucleus to communicate with transcription factors, reproduced with permission from reference (Juliano, 2020).
